One subsystem of Curated model of A. baumannii ATCC 19606 (BioModels MODEL2406250008), a genome-scale metabolic model of Acinetobacter baumannii ATCC 19606 = CIP 70.34 = JCM 6841: 1 reaction and 1 gene.

1. D-Ribulose-5-phosphate 3-epimerase, EC 5.1.3.1
   D-Ribulose 5-phosphate ⇌ D-Xylulose 5-phosphate  (cytoplasm)
   Genes: PROKKA_00494

Subsystem: Pentose phosphate pathway; rn00040 Pentose and glucuronate interconversions; rn00710 Carbon fixation in photosynthetic organisms; rn01100 Metabolic pathways; rn01110 Biosynthesis of secondary metabolites; rn01120 Microbial metabolism in diverse environments; rn01200 Carbon metabolism; rn01230 Biosynthesis of amino acids